Target: METTL21A
Organism: Homo sapiens
Identifier: Q8WXB1
Protein name: Protein N-lysine methyltransferase METTL21A

Regulation collected from pathway and interaction resources:
AR (Androgen receptor) regulates transcription of METTL21A [HTRIdb; PMID 20610535]
FOXP3 (Forkhead box protein P3) regulates transcription of METTL21A [HTRIdb; PMID 20554955]
Binding partners, no direction known: FAM200C [HuRI, IntAct; PMID 21516116, 31515488, 32296183]; HSPA8 [BioGRID, HINT; PMID 26115316, 23349634, 33961781]

Intercellular roles and location: intracellular